Glucocorticoid resistance (GCR) in sepsis
Glucocorticoids in Sepsis: To Be or Not to Be. Jolien Vandewalle, et al. Front Immunol. 2020;11:1318. PMC7396579, F3

Mechanisms of glucocorticoid resistance (GCR) in sepsis. Pro-inflammatory cytokines and oxidative stress have shown to interfere with the GC signaling pathway at multiple levels. This leads to an inadequate response of the GR to both endogenous (cortisol/corticosterone) and exogenous GCs to tolerate collateral damage induced by sepsis. Vitamin C has been shown to restore the GR function by reverting the effect of oxidative stress on GR's ligand- and DNA-binding capacity. TF-BS, transcription factor binding site; GRE, GC-responsive element; NTL, nuclear translocation.

Automatic matches of the figure's words to Homo sapiens gene names (unchecked): GC, TSC22D3, DUSP1, SPHK1, PCK1, TF
Automatic matches of the figure's words to Mus musculus gene names (unchecked): Gc, Tsc22d3, Dusp1, Sphk1, Pck1
